Target: TSPYL4
Organism: Homo sapiens
Identifier: Q9UJ04
Protein name: Testis-specific Y-encoded-like protein 4

Regulation collected from pathway and interaction resources:
ATM (Serine-protein kinase ATM) acts on TSPYL4 [SPIKE; PMID 17525332]
AR (Androgen receptor) regulates transcription of TSPYL4 [HTRIdb; PMID 20610535]
Binding partners, no direction known: CCDC85B [HPRD, SPIKE; PMID 16189514]; CDK5RAP3 [HuRI, IntAct; PMID 25416956, 32296183]; CELSR3 [HPRD, SPIKE; PMID 12421765, 17145710]; MAGEA4 [HINT, HuRI, IntAct; PMID 33961781, 32296183]; NINL [HPRD, SPIKE; PMID 16189514]; TRIM38 [HuRI, IntAct; PMID 25416956, 32296183]

Intercellular roles and location: intracellular